Caption: Overview of the synthesis and regulation of DA. There is evidence that DA is synthesized from tyrosine (Tyr) by a channeling mechanism with the enzymes TH, DDC, and the transporter VMAT2, forming a complex at the vesicular membrane [,,]. The complex, whose details are presently not known, possibly minimizes the oxidations of DA and DOPA by MAO and reactive oxygen species (ROS), respectively []. It should however be noted that our analysis does not rely on the existence of such a protein complex. The synthesized DA is stored in synaptic vesicles for release. Significant leakage of transmitter molecules out from vesicles has been observed [,,,,], and we tentatively assume that leakage also occurs in vivo. Upon arrival of an action, potential vesicles are emptied, and DA is released into the synaptic cleft. There, DA diffuses to DA-responsive target sites (postsynaptic neurons) or taken up by DA transporters (DAT) at neighboring dopaminergic terminals or metabolizing glial cells [,,]. TH is inhibited both by DA [,] and its substrate Tyr [,]. There is also an inhibition of TH from extracellular DA via D2 autoreceptors that inhibits stimulatory cAMP/PKA phosphorylation of TH [,]. Tyrosinase (TYR) [,], converts DOPA to dopaquinone with the final formation of Neuromelanin []. Monoamine oxidase (MAO) forms hydrogen peroxide (a reactive oxygen species (ROS)) during the metabolization of DA. ROS are able to oxidize DOPA using a similar pathway as TYR, leading to neuromelanin (see [] and references therein).
Paper: DOPA Homeostasis by Dopamine: A Control-Theoretic View. Rune Kleppe, et al. Int J Mol Sci. 2021 Dec;22(23):12862. PMC8657751, F1
Pathway figure: DOPA Homeostasis by Dopamine: A Control-Theoretic View
